Type: protein
Organism: Homo sapiens

Targets:
[this protein] up-regulates F-actin_assembly (phenotype) (indirect). PMID 12932438
[this protein] up-regulates the activity of CDC42 as a GTPase-activating protein. PMID 12932438
[this protein] up-regulates the activity of RAC1 as a GTPase-activating protein. PMID 12932438
[this protein] up-regulates the activity of RHOA as a GTPase-activating protein. PMID 12932438

Regulator: OPHN1
Identifier: O60890
Protein name: Oligophrenin-1